FGF10 (fibroblast growth factor 10)
Signalling relations curated in SPIKE. Organism: Homo sapiens.

Member of: FGF (family)
Upstream: GATA3 activates (+) FGF10 [Lillev?li 2006, PMID 16806848]
Upstream: SIX1 activates (+) FGF10 by dephosphorylation [Zheng 2003, PMID 12874121]
Interacts with: FGFR2 (Y2H) [PMID 12591959, 17145710]